TGFBRAP1: pathway-derived functional interactions
Reactome functional interaction network. Organism: Homo sapiens.

- TGFBRAP1 is functionally linked, without direction, to [same complex, shared input] SMAD4.
- TGFBRAP1 is functionally linked, without direction, to [same complex] TGFBR1.
- TGFBRAP1 is functionally linked, without direction, to [shared input] SMAD2, TGFBR2, TGFBR3.